Pathway figure: The effects of the growth factor Wnt in receptor-mediated endocytosis (micropinocytosis) and in receptor-independent endocytosis of proteins from extracellular fluids (macropinocytosis)
Paper: Wnt canonical pathway activates macropinocytosis and lysosomal degradation of extracellular proteins. Nydia Tejeda-Muñoz, et al. Proc Natl Acad Sci U S A. 2019 May 21;116(21):10402-10411. PMC6534993, F6
Text mining of the figure suggests these Homo sapiens genes: WNT16, WNT8A, WNT8B, LRP6, WNT3, WNT4, WNT1, WNT2, WNT7A, WNT7B, WNT2B, WNT6, WNT10B, WNT11, WNT5B, WNT9A, WNT9B, WNT10A, WNT5A, WNT3A

Caption: Model of the effects of the growth factor Wnt in receptor-mediated endocytosis (micropinocytosis) and in receptor-independent endocytosis of proteins from extracellular fluids (macropinocytosis). The Wnt coreceptors Lrp6 and Fz are incorporated into receptor-mediated small microendocytic vesicles, triggering an as yet unknown signal that causes actin cytoskeleton remodeling in the lamellipodium at the leading edge of the cell, forming membrane ruffles and macropinocytic cups that engulf large amounts of the surrounding liquid. Both types of endosomes fuse into common MVBs/late endosomes that contain GSK3 and PRMT1 and require the ESCRT machinery for their formation. In the presence of Wnt, BSA incorporated by macropinocytosis is channeled to degradation in lysosomes, providing a source of nutrition for cells in which Wnt signaling is activated. The recycling of membrane from macropinocytic vesicles may help drive the considerable increase in microautophagy observed in MVBs/late endosomes shortly after Wnt treatment ().
